MNXR203051: reaction in the MetaNetX namespace

Reaction: a ganglioside Ac-O-7-GD3(d18:1(4E)) = a ganglioside Ac-O-8-GD3(d18:1(4E))
Not balanced or not checked.

The same reaction in each source database:
- Rhea 79519: a ganglioside Ac-O-7-GD3(d18:1(4E)) = a ganglioside Ac-O-8-GD3(d18:1(4E))
